SRC/p160 nuclear receptor coactivator
Organism: Homo sapiens
Source: UniProt family, family

Members (3):
1. NCOA1, NCOA2, NCOA3